Pex19: innate immunity interactions
Curated in InnateDB. Organism: Mus musculus.

Complex of 291 interactors (physical association; G3bp1 rna, Mug1 rna, Sepsecs rna, Kif24 rna, Rtn3 rna, Tmem210 rna, Bpifb5 rna, Bcas1 rna, Mamld1 rna, 4933411K16Rik rna, Mfge8 rna, Tead3 rna, Cope rna, P4htm rna, Dnttip1 rna, Rab11fip2 rna, Dnajc10 rna, Src rna, Fbxo28 rna, Fstl4 rna, Mrpl15 rna, Zc3h10 rna, Mob3b rna, Mt4 rna, Bdkrb1 rna, Hmox1 rna, 6030452D12Rik rna, Ubr3 rna, Ikbke rna, Ctnna1 rna, Dcaf7 rna, Kndc1 rna, Camk1g rna, Dcaf5 rna, Hira rna, Ranbp2 rna, Kpnb1 rna, Mink1 rna, BC025446 rna, 1700019G17Rik rna, Ddx17 rna, Taar9 rna, Pgf rna, Mapk8ip2 rna, Rps2 rna, Slc25a4 rna, Chid1 rna, Slc25a1 rna, Pycrl rna, Tmprss3 rna, Gm6460 rna, Draxin rna, Tnxb rna, Fus rna, Rangap1 rna, Stk17b rna, Gtpbp6 rna, Fgfr4 rna, Miox rna, 2310061C15Rik rna, Tnrc6c rna, Nlrc5 rna, Epn1 rna, Dlst rna, Neu1 rna, Asb13 rna, Rere rna, Luc7l2 rna, Srsf1 rna, Ccnc rna, Ebf4 rna, Chd4 rna, Mknk2 rna, Hadh rna, Scarf2 rna, 2310036O22Rik rna, Acsf2 rna, Cxcr4 rna, Ddi2 rna, Mtch2 rna, Zfp692 rna, Ifngr2 rna, March6 rna, Rundc3a rna, Snhg3 rna, Kpna2 rna, Sox15 rna, BC005537 rna, Hdac10 rna, Pcsk7 rna, Npm3 rna, Pfkl rna, Gabarap rna, Serpina10 rna, Ddx51 rna, Sdk2 rna, Csnk1g2 rna, Pi4ka rna, Rnf115 rna, Sumo3 rna, Gnpat rna, Masp2 rna, Tbrg4 rna, Vamp2 rna, Sdf2l1 rna, Alg9 rna, Cth rna, Parvg rna, Tssk5 rna, Sh3rf1 rna, Zranb2 rna, Sec24c rna, Recql5 rna, Psmd6 rna, Parl rna, Rsl24d1 rna, Rnf5 rna, Mdn1 rna, Rab4b rna, Rexo1 rna, Thumpd3 rna, Atp13a2 rna, Pou2af1 rna, Timm23 rna, Chd3 rna, Tmbim6 rna, Ifrd2 rna, Srsf5 rna, Gnas rna, Smg5 rna, Hnrnpab rna, Mal rna, Pex19 rna, Srpr rna, Rnf4 rna, Olfr1163 rna, Traf2 rna, Bap1 rna, Aspa rna, Shisa5 rna, Acaca rna, Ddx50 rna, Olfr684 rna, Rbx1 rna, Coq6 rna, Dtnb rna, Eif4g1 rna, Morc2a rna, Opn5 rna, Anapc2 rna, Lrrc33 rna, Rabggtb rna, Pdia6 rna, Tcf3 rna, Glt8d1 rna, Wdr61 rna, Inhbb rna, Adnp2 rna, Ilf3 rna, Ubp1 rna, Ranbp3 rna, R3hdm1 rna, Mcm7 rna, Xrn2 rna, Hiat1 rna, Mcm4 rna, Pa2g4 rna, P2rx4 rna, Dand5 rna, Slc29a1 rna, Elovl1 rna, Ccna2 rna, Rbm38 rna, Dtymk rna, Appbp2 rna, ORF61 rna, Mef2d rna, Mkrn1 rna, Tkt rna, Ddx49 rna, Dgkz rna, Amy1 rna, Nat10 rna, Ankzf1 rna, Cabin1 rna, Ptp4a2 rna, Lactb2 rna, Pml rna, Imp3 rna, Polr2d rna, Bst2 rna, Emd rna, 2010204K13Rik rna, D4Wsu53e rna, Lrrc71 rna, Rcl1 rna, Arhgap23 rna, Ahcy rna, Bhlhe40 rna, Cyb5r1 rna, Bag3 rna, Ivns1abp rna, Lphn1 rna, Ak2 rna, Spcs3 rna, Tug1 rna, Nedd8 rna, B4galt1 rna, Pitpnm2 rna, 2410001C21Rik rna, Actc1 rna, Rasal1 rna, Rnf123 rna, TDPOZ1 rna, 1300001I01Rik rna, Xrcc6bp1 rna, Rer1 rna, Cyb5b rna, Pcnp rna, Stmn1 rna, Nup62 rna, Gna11 rna, Ncapd2 rna, Dpp7 rna, Vipas39 rna, Arfgap1 rna, Cd72 rna, Mll2 rna, Klhdc2 rna, Mll3 rna, Rmnd1 rna, 2810008D09Rik rna, Wdr77 rna, Slc35c2 rna, Tlk2 rna, Pdcd6 rna, Irf3 rna, Rgl2 rna, Rrnad1 rna, Clk1 rna, BC005624 rna, Zcchc17 rna, Fermt3 rna, Dync1li1 rna, Ing4 rna, Ace rna, Mettl22 rna, Tef rna, Dnaja3 rna, Pafah1b3 rna, Pdcd11 rna, Atp2a1 rna, Sall1 rna, Ctsa rna, Atg4d rna, Rbm6 rna, Slc25a12 rna, Psmb7 rna, Dctn2 rna, Ino80 rna, Chtop rna, Fbxl3 rna, Bmi1 rna, Csnk1d rna, Arl1 rna, Clcn4-2 rna, Tuba3a rna, Oxct1 rna, Trim25 rna, Tbc1d23 rna, Pnp rna, Mbtd1 rna, Trim11 rna, Akt3 rna, Kif1c rna, Prpsap1 rna, Smap2 rna, Larp1 rna, Olfr456 rna, Supt4h1 rna, Spata2 rna, Uhrf1bp1l rna, Sae1 rna). rna immunoprecipitation, B cell, spleen, PMID 23553835